# Glycerate 3-phosphate
KEGG compound C00597
Also called: 3-Phosphoglycerate

## Properties
  Formula: C3H7O7P
  Exact mass: 185.9929
  Mol weight: 186.06

## Comment
  The name "3-Phosphoglycerate" usually means 3-Phospho-D-glycerate.

## Cross-references
  PubChem: 3874
  ChEBI: 17050
  KNApSAcK: C00007286
